Organism: Homo sapiens
Source: CollecTRI2
Regulator class: candidate transcription cofactor
Content: signed links from curated resources and from text mining of abstracts (ExTRI2); counts in brackets are statements of an increase or a decrease

Activated targets (2):
- E2F1 (E2F transcription factor 1): ExTRI2 (2 up, 0 down); PMID 27871936
- TFDP1 (transcription factor Dp-1): ExTRI2; PMID 27871936

Regulator: COMMD9 (COMM domain containing 9)
